An enzyme

Name of this enzyme: Deleted entry
EC 2.1.1.126
Class: Transferases > Transferring one-carbon groups > Methyltransferases

Comment:
* Deleted entry: [myelin basic protein]-arginine N-methyltransferase. Now covered by EC 2.1.1.319, type I protein arginine methyltransferase, EC 2.1.1.320, type II protein arginine methyltransferase, EC 2.1.1.321, type III protein arginine methyltransferase and EC 2.1.1.322, type IV protein arginine methyltransferase

History:
* EC 2.1.1.126 created 1999 (EC 2.1.1.23 created 1972, modified 1976, modified 1983, part incorporated 1999), deleted 2015
